# small regulatory RNA MicF
KEGG ortholog K18513
Symbol: micF

Modules
* Multidrug resistance, repression of porin OmpF (M00746)

Functional classification
* KEGG Orthology (KO) > Brite Hierarchies > Protein families: genetic information processing > Messenger RNA biogenesis
* KEGG Orthology (KO) > Brite Hierarchies > Protein families: signaling and cellular processes > Antimicrobial resistance genes
* KEGG Orthology (KO) > Brite Hierarchies > RNA family > Non-coding RNAs
* Messenger RNA biogenesis > Prokaryotic type > Bacterial mRNA degradation factors > Other RNA degradation factors > Bacterial Small RNA Regulators
* Antimicrobial resistance genes > Gene sets > Multipdrug resistance modules > Multidrug resistance, repression of porin OmpF
* Non-coding RNAs > Other prokaryotic RNA > Small regulatory RNA

Genes in model organisms
* Escherichia coli K-12 MG1655: micF

References
* Delihas N and Forst S. MicF: an antisense RNA gene involved in response of Escherichia coli to global stress factors. J Mol Biol 313:1-12 (2001) doi:10.1006/jmbi.2001.5029
